1,1,1-Trichloro-2-(4-hydroxyphenyl)-2-(4-methoxyphenyl)ethane
KEGG compound C14389
Also called: Monohydroxymethoxychlor

## Properties
* Formula: C15H13Cl3O2
* Exact mass: 329.9981
* Mol weight: 331.62

## Cross-references
* CAS: 28463-03-8
* PubChem: 17395389
* ChEBI: 34026
* NIKKAJI: J659.443C
